Ortholog: AMP nucleosidase
KEGG ortholog K01241
Symbol: amn
EC: 3.2.2.4

Reactions catalysed
* AMP + H2O <=> Adenine + D-Ribose 5-phosphate (R00182)

Pathways
* Purine metabolism (map00230)
* Metabolic pathways (map01100)
* Nucleotide metabolism (map01232)

Functional classification
* Enzymes > 3. Hydrolases > 3.2  Glycosylases > 3.2.2  Hydrolysing N-glycosyl compounds > 3.2.2.4  AMP nucleosidase

Genes in model organisms
* Escherichia coli K-12 MG1655: amn
* Pseudomonas aeruginosa PAO1: amn

Cross-references
* COG: COG0775
* GO: 0008714

References
* Leung HB et al. Structure and regulation of the AMP nucleosidase gene (amn) from Escherichia coli. Biochemistry 28:8726-33 (1989) PMID:2690948
